SNX3: pathway-derived functional interactions
Reactome functional interaction network. Organism: Homo sapiens.

SNX3 is functionally linked, without direction, to [same complex, shared input] VPS26A, VPS29, VPS35, WLS.
SNX3 is functionally linked, without direction, to [same complex] USP10.